Type: protein
Organism: Homo sapiens

Targets:
[this protein] up-regulates the quantity of 4-(trimethylammonio)butanoate (small molecule) by chemical modification. PMID 11802770
[this protein] up-regulates the quantity of NADH(2-) (small molecule) by chemical modification. PMID 11802770
[this protein] down-regulates the quantity of 4-trimethylammoniobutanal (small molecule) by chemical modification. PMID 11802770
[this protein] down-regulates the quantity of NAD(1-) (small molecule) by chemical modification. PMID 11802770

Regulator: ALDH9A1
Identifier: P49189
Protein name: 4-trimethylaminobutyraldehyde dehydrogenase